Pathway figure: Histone deacetylases in signaling cascades
Paper: Linking signaling pathways to histone acetylation dynamics in plants. Jianjun Jiang, et al. J Exp Bot. 2020 Aug 17;71(17):5179-5190. PMC7475247, F1
Possible Homo sapiens genes, matched automatically to the figure's text: ADCY2, ADCY3, ADCY5, ADCY6, ADCY8, ADCY9, ADCY10, ADCY4, ADCY1, ADCY7, TF, CDKN2A, ABI3, ZNF346, MYC, TNFSF14, PIF1, NFYC, ETF1, TRNT1, TPR, PRR5, PRR7, PRR9

Caption: Histone deacetylases in signaling cascades. (A) Histone deacetylases in temperature response. (1) HFR1 associates with HDA15 to repress thermal-responsive genes. Warm temperatures induce PIF4 to compete with HFR1 and inhibit the association of HDA15 at thermal-responsive genes. (2) At warm temperatures, the HDA9–PWR–HOS15 complex induces hypoacetylation at the YUCCA8 locus and facilitates the eviction of histone variant H2A.Z, resulting in a permissive chromatin environment. (3) At normal temperatures, HOS15, CBFs, and HD2C form a repressive complex targeting COR genes. Cold temperatures induce HD2C degradation by the HOS15-mediated proteasome pathway. (B) Histone deacetylases in bacterial pathogen response. (1) Bacterial infection induces the expression of WRKY53, which recruits the HDA9–PWR–HOS15 complex to suppress expression of NLR genes and leaf senescence genes. (2) Bacterial infection induces salicylic acid (SA) production and WRKY38/62 expression. WRKY38/62 recruits HDA19 to fine-tune basal defense responses. (3) Upon recognition of bacterial flagellin at the cell surface, the protein kinase MPK3 phosphorylates HD2B. Phosphorylated HD2B re-localizes from the nucleolus to the nucleoplasm and modulates transcriptome alteration and epigenome reprogramming. (C) Histone deacetylases in light signaling. (1) Under dark conditions, HDA15 associates with PIF3 and PIF1 to mediate H3 and H4 deacetylation and repress the expression of chlorophyll biosynthetic/photosynthetic and seed germination genes. In light conditions, PIFs are phosphorylated and degraded, releasing HDA15 from chromatin and transcriptional repression of these genes. (2) In light, HY5 and NF-YCs interact with HDA15 at the promoters of auxin biosynthetic and signaling genes (e.g. IAA19) and cell wall organization-related genes (e.g. XTH17) to inhibit expression. (3) Under light, HY5 interacts with HDA9 at ATG5 and ATG8e loci to inhibit cell autophagy. Darkness and nitrogen deficiency induce HY5 degradation to release the inhibition on ATG5 and ATG8e, leading to induction of autophagy. (D) Histone deacetylases in hormone signaling. (1) In the absence of auxin, the repression of auxin-responsive genes by Aux/IAA–TPL/TPR requires deacetylation by HDA19. Auxin induces Aux/IAA protein degradation and thus releases the transcription factors ARFs. (2) BR promotes the nuclear accumulation and DNA binding activity of BES1 and BZR1. BES1/BZR1 recruits the TPL/TPR–HDA19 complex via the EAR motifs to repress the expression of BR-repressed genes. (3) In the absence of JA, JAZ and NINJA interact with TPL/TPR, which further recruits HDA19 and HDA6 for histone deacetylation and transcriptional repression. In the presence of JA, JAZ is degraded, releasing MYC-mediated transcription repression. (4) High levels of ABA promote the interaction between MYB96 and HDA15 to induce H3 and H4 hypoacetylation and regulate ABA-repressed genes (e.g. ROP genes). (5) Ethylene promotes the nuclear import of EIN2-C to facilitate its interaction with ENAP1–SRT1/2 to attenuate H3K9ac in ethylene-repressed genes. Ethylene stabilizes the transcription factors EIN3/EIL1, which are repressed by JAZ and HDA6. JA-induced JAZ degradation releases the repression of ethylene-responsive genes. (E) Histone deacetylases in the circadian clock. HDA6 and LDL1/2 interact with CCA1/LHY to repress the expression of TOC1 in the morning. During the daytime, PPR5/7/9 recruit TPL/TPR and HDA6/19 to repress CCA1/LHY expression. In the evening, the Evening Complex (EC) interacts with HDA9 and HOS15 to repress TOC1 and GI expression. At nighttime, HDA6 and LDL1/2 interact with TOC1 to repress the expression of CCA1/LHY.
